1-naphthylacetic acid (1-naphthalene acetic acid): biotransformation pathway (enviPath, Eawag-Soil (single-step))

Parent 1-NAA shows a rapid degradation with a DT50 probably < 3 days and a DT90 probably < 9 days. One main metabolite seems to be relevant (>10%: Naphtoic acid found up to 24.7% of applied radioactivity. It shows a rapid degradation (DT50 < 6 days). Some transient metabolites are also found in soil: - Naphtalene-1-carbaldehyde (up to 8.6% at day 0, and 3% at days1); - 1-Naphtalene methanol (up to 3.8%); - 1-methylnaphtalene (0.8%).

Transformation steps:
1. C1=CC2=C(C=C1)C(=CC=C2)CC(=O)O => 1-Methylnaphthalene (CC1=CC=CC2=C1C=CC=C2)
2. C1=CC2=C(C=C1)C(=CC=C2)CC(=O)O => 1-naphthoic acid (M2) (C1=CC2=C(C=C1)C(=CC=C2)C(=O)O)
3. 1-Methylnaphthalene (CC1=CC=CC2=C1C=CC=C2) => 1-naphthalenemethanol (C1=CC2=C(C=C1)C(=CC=C2)CO)
4. 1-naphthalenemethanol (C1=CC2=C(C=C1)C(=CC=C2)CO) => 1-Naphthaldehyde (C1=CC2=C(C=C1)C(=CC=C2)C=O)
5. 1-Naphthaldehyde (C1=CC2=C(C=C1)C(=CC=C2)C=O) => 1-naphthoic acid (M2) (C1=CC2=C(C=C1)C(=CC=C2)C(=O)O)